Automatic matches of the figure's words to Homo sapiens gene names (unchecked): CASP2, CASP3, CASP8, CASP14, CASP1, CASP12, BCL2, CASP7, CASP9, TNFRSF1A, BAX, TNF, CASP5, CASP10, CASP6, CASP4

Caption: The proposed model of TNF-α induced apoptosis signaling cascades and mitochondrial pathway in hippocampal neurons. Red color denotes those targets that were up-regulated by Ginkgolides and Ginkgos flavonoids, while Green color denotes targets down-regulated by these two herbs.
Paper: The protective mechanism of Ginkgolides and Ginkgo flavonoids on the TNF-α induced apoptosis of rat hippocampal neurons and its mechanisms in vitro. Maojuan Guo, et al. Heliyon. 2015 Sep;1(1):e00020. PMC4939806, Fig. 4
Pathway figure: Proposed model of TNFA induced apoptosis signaling cascades and mitochondrial pathway in hippocampal neurons
